ZNF687: pathway-derived functional interactions
Reactome functional interaction network. Organism: Homo sapiens.

- ZNF687 is acted on by [expression control] FOS, IRF3, NFYA, NFYB, PBX3, SP1.